Enzyme: choline-sulfatase
EC 3.1.6.6
Class: Hydrolases > Acting on ester bonds > Sulfuric-ester hydrolases
Systematic name: choline-sulfate sulfohydrolase

Reaction:
* choline sulfate + H2O = choline + sulfate

Reactions in KEGG:
* Choline sulfate + H2O <=> Choline + Sulfate (R01028)

Substrates:
* choline sulfate; H2O

Products:
* choline; sulfate

Orthologs:
* choline-sulfatase (betC, K01133)

History:
* EC 3.1.6.6 created 1965

References:
* TAKEBE I. Isolation and characterization of a new enzyme choline sulfatase. J Biochem 50:245-55 (1961) PMID:13919191
